Reaction catalysed:
- norfluorocurarine + reduced [NADPH--hemoprotein reductase] + O2 = 18-hydroxynorfluorocurarine + oxidized [NADPH--hemoprotein reductase] + H2O + H(+)
Rhea reactions: norfluorocurarine + reduced [NADPH--hemoprotein reductase] + O2 = 18-hydroxynorfluorocurarine + oxidized [NADPH--hemoprotein reductase] + H2O + H(+) (RHEA:80907)
Cofactors recorded on its proteins: heme (2)
Pathways recorded on its proteins:
- Alkaloid biosynthesis (2)

Swiss-Prot proteins (2 in 2 organisms):
- Strychnos nux-vomica (Poison nut) (Strychnine tree): NO (P0DO82)
- Strychnos sp: NO (P0DO91)

This is EC 1.14.14.188, norfluorocurarine 18-hydroxylase.
Other names: CYP71A144; norfluorocurarine oxidase
Class: Oxidoreductases (EC 1.-.-.-) > Acting on paired donors, with incorporation or reduction of molecular oxygen. The oxygen incorporated need not be derived from O2 (EC 1.14.-.-) > With reduced flavin or flavoprotein as one donor, and incorporation of one atom of oxygen (EC 1.14.14.-)
Comments:
- A cytochrome P450 (heme-thiolate) protein.
- The enzyme, isolated from the tree Strychnos nux-vomica, participates in the biosynthesis of strychnine.
